Production of IL-32 and its downstream signaling network
Interleukin-32: its role in asthma and potential as a therapeutic agent. Tong Xin, et al. Respir Res. 2018;19:124. PMC6019726, F1

Production of IL-32 and its downstream signaling network. IL-32 is produced by a variety of cells (e.g., NK cells, T cells, monocytes, and epithelial cells), and its production can be stimulated by different cytokines (e.g., TNF-α, INF-α, IL-2, IL-18, and IL-1β). IL-32 synergizes with NOD1 and NOD2 and subsequently induces the production of IL-6 and IL-1β via a caspase-1–dependent signaling pathway. IL-32 can also activate NF-κB signaling through the IκB pathway (via NOD2-MDP or directly acting on IκB) and/or the p38-MAPK pathway

Automatic matches of the figure's words to Homo sapiens gene names (unchecked): IL32, IL1B, NOD1, NOD2
